MNXR161051: Esterified fatty acid cistrans isomerase clpn181

Reaction: Cardiolipin tetraoctadec 11E enoyl n C181 trans = Cardiolipin (tetraoctadec-11-enoyl, n-C18:1)
Not balanced or not checked.
Compounds:
- Cardiolipin tetraoctadec 11E enoyl n C181 trans (MNXM1092714; biggM:clpn181e11)
- Cardiolipin (tetraoctadec-11-enoyl, n-C18:1) (MNXM736311; biggM:clpn181), C81H148O17P2, charge -2, SMILES CCCCCCC=CCCCCCCCCCC(=O)OCC(COP(=O)([O-])OCC(O)COP(=O)([O-])OCC(COC(=O)CCCCCCCCCC=CCCCCCC)OC(=O)CCCCCCCCCC=CCCCCCC)OC(=O)CCCCCCCCCC=CCCCCCC

The same reaction in each source database:
- BiGG PLCTI6 (Esterified fatty acid cistrans isomerase clpn181): Cardiolipin  tetraoctadec  11E  enoyl  n C181 trans = Cardiolipin (tetraoctadec-11-enoyl, n-C18:1)
